Kinesins

Organism: Homo sapiens
Source: Reactome R-HSA-983189; GO: microtubule-based movement (GO:0007018)

Kinesins are a superfamily of microtubule-based motor proteins that have diverse functions in transport of vesicles, organelles and chromosomes, and regulate microtubule dynamics. There are 14 families of kinesins, all reprsented in humans. A standardized nomenclature was published in 2004 (Lawrence et al.).
Evidence (PubMed): 19851335, 20930137, 15479732, 18626067

Part of: Factors involved in megakaryocyte development and platelet production

Steps in order:

1. Kinesin-5 is a homotetramer
4 KIF11 → Kinesin-5 homotetramer
Location: cytosol
Kinesin-5 motors are bipolar homotetramers with two motor domains at each end, separated by a stalk/tail region (Cole et al. 1994). During mitosis, Kinesin-5 motors function near the spindle midzone to maintain pole to pole distance. Motor domains attach to microtubules from opposite poles and translocate towards the plus ends, thereby pushing the spindle poles apart (Kapitein et al. 2005). Kinesin-5 is also involved in axon growth (Myers & Baas 2007).
Where:
  Kinesin-5 homotetramer = complex of 4 KIF11
Evidence (PubMed): 8548803, 8083185, 15875026, 17846176
Leads to: step 13

2. Kinesin-8 is a dimer
2 KIF18A → KIF18A dimer
Location: cytosol
Kinesin-8 is a plus-end-directed dimeric kinesin with an internal motor domain (Loughlin et al. 2008) that can depolymerize stable microtubuless specifically at their plus-ends (Pereira et al. 1997) in a length-dependent manner (Varga et al. 2006). Human kinesin-8 KIF18A is believed to promote chromosome congression by attenuating chromosome oscillation magnitudes (Stumpff et al. 2008).
Where:
  KIF18A dimer = complex of 2 KIF18A
Evidence (PubMed): 18267093, 16906145, 9060472, 18692476, 17346968
Leads to: step 13

3. Kinesin-7 is a dimer
2 CENPE → CENP-E dimer
Location: cytosol
Human kinesin-7, or CENP-E was one of the first kinesins to be discovered (Yen et al. 1991). It is essential for mammalian development, having a role in stabilizing kinetochore-microtubule capture (Putkey et al. 2002), CENP-E is an integral component of kinetochore corona fibers that link centromeres to spindle microtubules and localizes to kinetochores throughout all phases of mitotic chromosome movement (early premetaphase through anaphase A). Though originally reported to be minus-end-directed it is now believed to be a plus-end-directed dimeric kinesin (Espeut et al. 2008). It is sequestered in the cytoplasm until nuclear envelope breakdown and then localizes to its chromosomal cargo at the kinetochores (Brown et al. 1996).
Where:
  CENP-E dimer = complex of 2 CENPE
Evidence (PubMed): 18342609, 8743943, 2022189, 12361599
Leads to: step 13

4. Kinesin-9 is a dimer
2 KIF9 → KIF9 dimer
Location: cytosol
KIF9 has the coiled-coil domain typical of the dimeric kinesins and is believed to function as a dimer.
Where:
  KIF9 dimer = complex of 2 KIF9
Leads to: step 13

5. Chromokinesins form dimers
2 Chromokinesin monomers → Chromokinesin dimers
Location: cytosol
Chromokinesins consist of the kinesin-4 and kinesin-10 families.They act in various steps of mitosis, including chromosome condensation, metaphase alignment, chromosome segregation and cytokinesis (Mazumdar & Misteli 2005). Both families consist of homodimeric microtubule-based plus-end directed motor proteins (Sekine et al. 1994, Yajima et al. 2003).
Where:
  Chromokinesin monomers = any of KIF4, KIF22
  KIF4 = any of KIF4A, KIF4B
  Chromokinesin dimers = any of Kinesin-10, Kinesin-4 homodimers
  Kinesin-10 = complex of 2 KIF22
  Kinesin-4 homodimers = any of KIF4A homodimer, KIF4B homodimer
  KIF4A homodimer = complex of 2 KIF4A
  KIF4B homodimer = complex of 2 KIF4B
Evidence (PubMed): 8599929, 7929562, 15946846, 15326200, 12606572
Leads to: step 13

6. Kinesin-12 is a dimer
2 KIF15 → KIF15 dimer
Location: cytosol
Kif15 (human kinesin-12) is by analogy with orthologous proteins believed to be a plus-end-directed motor. It cooperates with kinesin-5 to promote bipolar spindle assembly during cell division (Tanenbaum et al. 2009), with a mechanism that is distinct from that of kinesin-5 (Vanneste et al. 2009).
Where:
  KIF15 dimer = complex of 2 KIF15
Evidence (PubMed): 19818619, 19818618
Leads to: step 13

7. Kinesin-1 is a heterotetramer
2 Kinesin-1 heavy chain + 2 KLC1,KLC2,KLC3,KLC4 → Kinesin-1
Location: cytosol
Kinesin-1 is a heterotetramer of two heavy chains (HCs) and two light chains (LCs). The HC tail binds microtubules and inhibits ATPase activity by interacting with the enzymatic HC heads. LCs regulate the head and microtubule-binding activities of the HC tail by reducing the affinity of the head-tail interaction over tenfold. By a separate mechanism LCs inhibit microtubule binding.
Where:
  Kinesin-1 heavy chain = any of KIF5A, KIF5B
  KLC1,KLC2,KLC3,KLC4 = any of KLC1, KLC2, KLC3, KLC4
  Kinesin-1 = complex of 2 Kinesin-1 heavy chain, 2 KLC1,KLC2,KLC3,KLC4
Evidence (PubMed): 3130248, 1607388, 3134048, 20547877
Leads to: step 13

8. Kinesin-6 and RACGAP1 form the heterotetrameric complex centralspindlin
2 Kinesin-6 + 2 RACGAP1 → Centralspindlin
Location: cytosol
Cytokinesis requires the central spindle, which forms during anaphase by the bundling of antiparallel nonkinetochore microtubules. Microtubule bundling and completion of cytokinesis require MKLP1, a kinesin-6 family member, and RACGAP1 (MgcRacGap), which contains a RhoGAP domain. These form a heterotetrameric complex known as centralspindlin. Centralspindlin, but not its individual components, strongly promotes microtubule bundling in vitro.
Where:
  Kinesin-6 = any of KIF23, KIF20A
  Centralspindlin = complex of 2 Kinesin-6, 2 RACGAP1
Evidence (PubMed): 11782313, 1406973
Leads to: step 13

9. Kinesin-2 is a heterotrimer
KIF3A + KIF3A partners + KIFAP3 → Kinesin-2
Location: cytosol
Kinesin-2 is a heterotrimer with two different motor subunits and an accessory protein that is believed to interact with the cargo, or possibly regulate motor activity (Marszalek & Goldstein 2002). The motor domain interacts with microtubules and contains the ATPase used to translocate the holoenzyme along the microtubule. The coiled-coil stalk is where the two motor subunits interact with each other to form a stable heterodimer. The tail domains interact with the KAP3 non-motor accessory subunit. Kinesin-2 is a plus-end directed kinesin involved in photoreceptor cell function (Jimeno et al. 2006) and normal steady-state localization of late endosomes/lysosomes (Brown et al. 2005).
Where:
  KIF3A partners = any of KIF3B, KIF3C
  Kinesin-2 = complex of KIF3A, KIF3A partners, KIFAP3
Evidence (PubMed): 16262723, 16337628, 10722883
Leads to: step 13

10. Kinesin-13 is a dimer
2 Kinesin-13 monomers → Kinesin-13 dimers
Location: cytosol
Kinesin-13 proteins are homodimeric with the kinesin motor in the middle of the amino acid sequence. They induce microtubule depolymerization by disassembling tubulin subunits from the polymer end (Desai et al. 1999).
Where:
  Kinesin-13 monomers = any of Kif2B, Kif2a, KIF2C
  Kinesin-13 dimers = any of KIF2A dimer, KIF2B dimer, MCAK dimer
  KIF2A dimer = complex of 2 Kif2a
  KIF2B dimer = complex of 2 Kif2B
  MCAK dimer = complex of 2 KIF2C
Evidence (PubMed): 7822426, 17538014, 9989498
Leads to: step 13

11. Kinesin-14 is a dimer
2 KIFC1 → Kinesin-14
Location: cytosol
Kinesin-14 proteins have a C-terminal motor domain. At least four members of the group (Dm Ncd, Sc KAR3, Cg CHO2, At KCBP) have been demonstrated to be minus-end directed motors (Walker et al. 1990), in contrast to the usual plus-end directed motility of other kinesin proteins.
During spindle formation, Kinesin-14 cross-links antiparallel microtubules and slides them together (thereby generating inward forces) to balance the outward forces generated by plus-end-directed kinesins of the Kinesin-5 family. Kinesin-14 family members also gather microtubule minus-ends and focus them into spindle poles. Mutation or inhibition of Kinesin-14 family members often results in disordered or splayed meiotic spindle poles (Ambrose et al. 2005).
Where:
  Kinesin-14 = complex of 2 KIFC1
Evidence (PubMed): 15659646, 2146510
Leads to: step 13

12. Kinesin-3 is a dimer
2 Kinesin-3 monomers → Kinesin-3 dimers
Location: cytosol
Kinesin-3 drives the transport of synaptic vesicle precursors to axon terminals. Loss of the Caenorhabditis elegans protein Unc104, eqivalent to human KIF1A, results in decreased synaptic vesicles in axonal growth cones. In mice loss of KIF1A caused severe motor and sensory abnormalities associated with neuronal cell death (Yonekawa et al. 1998). Kinesin-3 is often described as monomeric, but has recently been shown to be functionally dimeric (Hammond et al. 2009).
Where:
  Kinesin-3 monomers = any of KIF3A, KIF3B, KIF5B(1-?), KIF5C(?-?)
  Kinesin-3 dimers = any of KIF3A dimer, KIF3B dimer, KIF5B dimer, KIF5C dimer
  KIF3A dimer = complex of 2 KIF3A
  KIF3B dimer = complex of 2 KIF3B
  KIF5B dimer = complex of 2 KIF5B(1-?)
  KIF5C dimer = complex of 2 KIF5C(?-?)
Evidence (PubMed): 9548721, 7539720, 19338388, 7528108
Leads to: step 13

13. Kinesins bind microtubules
Kinesins + Microtubule → Kinesins:microtubule
Location: cytosol
All kinesins contain a motor domain or head, the position varies but it is structurally highly conserved (Kull et al. 1996, Sablin et al. 1996). The microtubule-binding site includes structural elements which interact with tubulin and undergo movement between the ADP and ATP bound states. The highly conserved switch I (SSRSH) and II (DLAGSE) motifs, which change in conformation during the ATP hydrolysis cycle, form a salt-bridge that, in myosin, closes the nucleotide-binding cleft, enabling the motor to hydrolyze ATP (Geeves & Holmes 1999). This closed conformation has now been seen in a crystal structure of the frog kinesin-5 Eg5 (Parke et al. 2010).
Where:
  Kinesins = any of Kinesin-1, Kinesin-2, Kinesin-3 dimers, Chromokinesin dimers, Kinesin-5 homotetramer, Centralspindlin, KIF18A dimer, CENP-E dimer, KIF26A, KIF15 dimer, Kinesin-13 dimers, KIF1C, KIF1A, KIF26B, KIF12, KIF13B, KIF16B, KIF18B, KIF19, KIF1B, KIF20B, KIF21A, KIF21B, KIF25, KIF27, KIF28P, KIF6, KIFC2, KIF9 dimer, Kinesin-14
  Microtubule = complex of 13 Microtubule protofilament
  Kinesins:microtubule = complex of Kinesins, Microtubule
Evidence (PubMed): 19116309, 2521221, 16262723, 20018897, 1607388, 2522352, 8606779, 8606780, 10872464, 7929562, 15326200
Leads to: step 14

14. Kinesins move along microtubules consuming ATP
Kinesins:microtubule + ATP → ADP + Kinesins:microtubule
Location: cytosol
Kinesins consume ATP to power the motor which allows them to move along microtubules. The motor region contains highly conserved Switch 1 (SSRSH) and 2 (DLAGSE) motifs which change conformation during ATP hydrolysis (Rice et al. 1999). These form a salt-bridge that, in myosin, closes the nucleotide-binding cleft, enabling the motor to hydrolyze ATP (Geeves & Holmes 1999). This closed conformation has now been seen by cryo-electron microscopy in human conventional kinesin (Sindelar & Downing 2010) and in a crystal structure of the frog kinesin-5 Eg5 (Parke et al. 2010).
Evidence (PubMed): 20018897, 12368902, 10872464, 8602245, 2142332, 10617199, 20160108

Members (44): CENPE, KIF11, KIF12, KIF13B, KIF15, KIF16B, KIF18A, KIF18B, KIF19, KIF1A, KIF1B, KIF1C, KIF20A, KIF20B, KIF21A, KIF21B, KIF22, KIF23, KIF25, KIF26A, KIF26B, KIF27, KIF28P, KIF2A, KIF2B, KIF2C, KIF3A, KIF3B, KIF3C, KIF4A, KIF4B, KIF5A, KIF5B, KIF5C, KIF6, KIF9, KIFAP3, KIFC1, KIFC2, KLC1, KLC2, KLC3, KLC4, RACGAP1